Organism: Homo sapiens
Category: Metabolite Pathway / Metabolic

Summary
Metabolites of Zileuton are predicted with biotransformer.

Proteins
Cytochrome P450 3A4 (CYP3A4, P08684)

Compounds and other labels in the diagram
Liver; Zileuton

References
PMID 35536252, PMID 11181494, PMID 3460094, PMID 3267210

Pathway: Zileuton Predicted Metabolism Pathway (SMP0174835, PW176517)